A lipid-related gene of Macaca mulatta (LIPID MAPS Proteome Database).

Similarity: Belongs to the Nudix hydrolase family.
GO function: diphosphoinositol-polyphosphate diphosphatase activity (IEA); magnesium ion binding (IEA)
GO process: diphosphoinositol polyphosphate catabolic process (IEA)
GO component: extracellular vesicular exosome (IEA)
Domains: NUDIX hydrolase domain; NUDIX hydrolase domain-like; NUDIX hydrolase, conserved site

This is NUDT3, nudix (nucleoside diphosphate linked moiety X)-type motif 3 (Macaca mulatta).